ATP5PO: pathway-derived functional interactions
Reactome functional interaction network. Organism: Homo sapiens.

- ATP5PO is functionally linked, without direction, to [same complex, shared input] LONP1.
- ATP5PO is functionally linked, without direction, to [same complex] ATP5F1A, ATP5F1B, ATP5F1C, ATP5F1D, ATP5F1E, ATP5MC1, ATP5MC2, ATP5MC3, ATP5ME, ATP5MF, ATP5MG, ATP5MJ, ATP5MK, ATP5PB, ATP5PD, ATP5PF, DMAC2L, MT-ATP6, MT-ATP8.